# Rex regulon

Organism: Thermus thermophilus HB27
Source: RegPrecise 3
Regulator type: Transcription factor
Regulation mode: repressor
Size: 13 genes in 1 operons
Method: comparative genomics reconstruction; positions are relative to the first gene's start codon

Regulated operons:
Operon nuoA-nuoB-nuoC-nuoD-nuoE-nuoF-nuoG-nuoH-nuoI-nuoJ-nuoK-nuoL-nuoM
  Site: TCGTGAAGAAAGGCACGA at -30 (score 5)
  nuoA (TTC1920): NADH ubiquinone oxidoreductase chain A (EC 1.6.5.3)
  nuoB (TTC1919): NADH-ubiquinone oxidoreductase chain B (EC 1.6.5.3)
  nuoC (TTC1918): NADH-ubiquinone oxidoreductase chain C (EC 1.6.5.3)
  nuoD (TTC1917): NADH-ubiquinone oxidoreductase chain D (EC 1.6.5.3)
  nuoE (TTC1916): NADH-ubiquinone oxidoreductase chain E (EC 1.6.5.3)
  nuoF (TTC1915): NADH-ubiquinone oxidoreductase chain F (EC 1.6.5.3)
  nuoG (TTC1914): NADH-ubiquinone oxidoreductase chain G (EC 1.6.5.3)
  nuoH (TTC1913): NADH-ubiquinone oxidoreductase chain H (EC 1.6.5.3)
  nuoI (TTC1912): NADH-ubiquinone oxidoreductase chain I (EC 1.6.5.3)
  nuoJ (TTC1911): NADH-ubiquinone oxidoreductase chain J (EC 1.6.5.3)
  nuoK (TTC1910): NADH-ubiquinone oxidoreductase chain K (EC 1.6.5.3)
  nuoL (TTC1909): NADH-ubiquinone oxidoreductase chain L (EC 1.6.5.3)
  nuoM (TTC1908): NADH-ubiquinone oxidoreductase chain M (EC 1.6.5.3)

Biological process: Energy metabolism
Effector: NADH
Regulator family: Rex
Regulator locus tag: TTC1293
Regulog: Rex - Deinococcus-Thermus
